Caption: Metabolic pathway for m-cresol production in S. cerevisiae via 6-methylsalicylic acid (6-MSA) synthesis. The 6-methylsalicylic acid synthase (MSAS) consists of multiple domains: the ketoacylsynthase (KS), acyltransferase (AT), thioester hydrolase (TH), ketoreductase (KR), and acyl carrier protein (ACP). MSAS must be activated by phosphopantetheinylation, and catalyzes the synthesis of 6-MSA from one acetyl-CoA and three malonyl-CoA under consumption of one NADPH. 6-MSA decarboxylase can further convert 6-MSA to m-cresol, valuable for the flavor and pharmaceutical industry. (For interpretation of the references to color in this figure legend, the reader is referred to the Web version of this article.)
Paper: De novo production of aromatic m-cresol in Saccharomyces cerevisiae mediated by heterologous polyketide synthases combined with a 6-methylsalicylic acid decarboxylase. Julia Hitschler, et al. Metab Eng Commun. 2019 Dec;9:e00093. PMC6520567, F1
Pathway figure: Metabolic pathway for m-cresol production in S. cerevisiae via 6-methylsalicylic acid (6-MSA) synthesis
